Study of the differential expression profiles of Keshan disease lncRNA/mRNA genes based on RNA-seq
A study of the differential expression profiles of Keshan disease lncRNA/mRNA genes based on RNA-seq. Guangyong Huang, et al. Cardiovasc Diagn Ther. 2021 Apr;11(2):411-421. PMC8102268, F4

FoxO signaling pathway (hsa04068).

Text mining of the figure suggests these Homo sapiens genes: INS, PTEN, NLK, FRK, SKP2, CDR2, SMAD4, KLF2, ATM
